Gentiobiose (cpd36752) in ModelSEED biochemistry

formula C12H22O11, charge 0; SMILES OC[C@H]1O[C@@H](OC[C@H]2OC(O)[C@H](O)[C@@H](O)[C@@H]2O)[C@H](O)[C@@H](O)[C@@H]1O; InChIKey DLRVVLDZNNYCBX-CQUJWQHSSA-N

Synonyms: beta-D-Glcp-(1->6)-D-Glcp; beta-D-glucopyranose-(1->6)-D-glucopyranose

MetaCyc Gentiobiose

Formed in:
- H2O + (R)-Amygdalin <=> Mandelonitrile + Gentiobiose (rxn44908, EC 3.2.1.119)
- H2O + Linustatin => Acetone cyanhydrin + Gentiobiose (rxn48480)
Consumed in:
- H2O + Gentiobiose <=> 2 D-Glucose (rxn47650)